ModelSEED biochemistry: compounds

1'-[1-acyl-2-(9Z,12Z)-octadecadienoyl-sn-glycero-3-phospho],3'-[1-acyl,2-hydroxy-sn-glycero-3-phospho]-glycerol (cpd40558): formula C29H48O16P2R2, charge -2; SMILES *C(=O)OC[C@@H](O)COP(=O)([O-])OCC(O)COP(=O)([O-])OC[C@@H](COC(*)=O)OC(=O)CCCCCCC/C=C\C/C=C\CCCCC; ChEBI 75209; reaction: Linoleoyl-CoA + 1',3'-bis-[1-acyl-sn-glycero-3-phospho]-glycerol <=> CoA + 1'-[1-acyl-2-(9Z,12Z)-octadecadienoyl-sn-glycero-3-phospho],3'-[1-acyl,2-hydroxy-sn-glycero-3-phospho]-glycerol (rxn50702)
(13R)-hydroxy-(14S,15S)-epoxy-(5Z,8Z,11Z)-eicosatrienoate (cpd40562): formula C20H31O4, charge -1; SMILES CCCCC[C@@H]1O[C@H]1[C@H](O)/C=C\C/C=C\C/C=C\CCCC(=O)[O-]; InChIKey FMRVHRPEVIVXKX-ZJIVTKJASA-M; synonyms (13R)-hydroxy-(14S,15S)-epoxyeicosa-(5Z,8Z,11Z)-trienoate; (5Z,8Z,11Z,13R)-13-hydroxy-13-[(2S,3S)-3-pentyloxiran-2-yl]trideca-5,8,11-trienoate; ChEBI 75235; reaction: 15(S)-HPETE <=> (13R)-hydroxy-(14S,15S)-epoxy-(5Z,8Z,11Z)-eicosatrienoate (rxn50742)
1-acyl-2-(9Z)-octadecenoyl-sn-glycero-3-phosphoethanolamine (cpd40563): formula C24H45NO8PR, charge 0; SMILES *C(=O)OC[C@H](COP(=O)([O-])OCC[NH3+])OC(=O)CCCCCCCCCC/C=C\CCCCC; synonyms 1-acyl-2-(9Z)-octadecenoyl-sn-glycero-3-phosphoethanolamine zwitterion; 1-acyl-2-(9Z)-octadecenoyl-sn-phosphatidylethanolamine zwitterion; ChEBI 75238; reaction: Oleoyl-CoA + a 1-acyl-sn-glycero-3-phosphoethanolamine <=> CoA + 1-acyl-2-(9Z)-octadecenoyl-sn-glycero-3-phosphoethanolamine (rxn50713)
1-acyl-2-(9Z)-hexadecenoyl-sn-glycero-3-phosphoethanolamine (cpd40564): formula C22H41NO8PR, charge 0; SMILES *C(=O)OC[C@H](COP(=O)([O-])OCC[NH3+])OC(=O)CCCCCCC/C=C\CCCCCC; synonyms 1-acyl-2-(9Z)-hexadecenoyl-sn-glycero-3-phosphoethanolamine zwitterion; 1-acyl-2-(9Z)-hexadecenoyl-sn-phosphatidylethanolamine zwitterion; ChEBI 75239; reaction: 16:1-delta9-CoA + a 1-acyl-sn-glycero-3-phosphoethanolamine <=> CoA + 1-acyl-2-(9Z)-hexadecenoyl-sn-glycero-3-phosphoethanolamine (rxn50712)
1-acyl-2-(9Z)-hexadecenoyl-sn-glycero-3-phosphocholine (cpd40565): formula C25H47NO8PR, charge 0; SMILES *C(=O)OC[C@H](COP(=O)([O-])OCC[N+](C)(C)C)OC(=O)CCCCCCC/C=C\CCCCCC; synonyms 1-acyl-2-(9Z)-hexadecenoyl-sn-phosphatidylcholine; ChEBI 75240; reaction: 16:1-delta9-CoA + a 1-acyl-sn-glycero-3-phosphocholine <=> CoA + 1-acyl-2-(9Z)-hexadecenoyl-sn-glycero-3-phosphocholine (rxn50711)
1-acyl-2-(9Z)-hexadecenoyl-sn-glycero-3-phosphoserine (cpd40566): formula C23H40NO10PR, charge -1; SMILES *C(=O)OC[C@H](COP(=O)([O-])OC[C@H]([NH3+])C(=O)[O-])OC(=O)CCCCCCC/C=C\CCCCCC; synonyms 1-acyl-2-(9Z)-hexadecenoyl-sn-glycero-3-phosphoserine(1-); 1-acyl-2-(9Z)-hexadecenoyl-sn-phosphatidylserine(1-); ChEBI 75241; reaction: 16:1-delta9-CoA + a 1-acyl-sn-glycero-3-phospho-L-serine <=> CoA + 1-acyl-2-(9Z)-hexadecenoyl-sn-glycero-3-phosphoserine (rxn50715)
1-O-octadecyl-2-(5Z,8Z,11Z,14Z)-eicosatetraenoyl-sn-glycero-3-phosphocholine (cpd40569): formula C46H86NO7P, charge 0; SMILES CCCCC/C=C\C/C=C\C/C=C\C/C=C\CCCC(=O)O[C@H](COCCCCCCCCCCCCCCCCCC)COP(=O)([O-])OCC[N+](C)(C)C; InChIKey GBNPCIWXLWZJGA-IGBSIYCFSA-N; synonyms (2R)-2-[(5Z,8Z,11Z,14Z)-icosa-5,8,11,14-tetraenoyloxy]-3-(octadecyloxy)propyl 2-(trimethylammonio)ethyl phosphate; (2R)-2-{[(5Z,8Z,11Z,14Z)-icosa-5,8,11,14-tetraenoyl]oxy}-3-(octadecyloxy)propyl 2-(trimethylazaniumyl)ethyl phosphate; 1-Stearyl-2-eicsoatetraenoyl-sn-glycero-3-phosphocholine; 1-octadecyl-2-(5Z,8Z,11Z,14Z)-icosatetraenoyl-sn-glycero-3-phosphocholine; 1-octadecyl-2-(5Z,8Z,11Z,14Z)-icosatetraenoyl-sn-phosphatidylcholine; 1-octadecyl-2-(5Z,8Z,11Z,14Z-eicosatetraenoyl)-sn-glycero-3-phosphocholine; 1-octadecyl-2-arachidonoyl-sn-glycero-3-phosphocholine; PC(O-18:0/20:4(5Z,8Z,11Z,14Z)); ChEBI 75245; reaction: Arachidonyl-CoA + 1-O-octadecyl-sn-glycero-3-phosphocholine <=> CoA + 1-O-octadecyl-2-(5Z,8Z,11Z,14Z)-eicosatetraenoyl-sn-glycero-3-phosphocholine (rxn50717)
1-acyl-2-octanoyl-sn-glycero-3-phosphoethanolamine (cpd40570): formula C14H27NO8PR, charge 0; SMILES *C(=O)OC[C@H](COP(=O)([O-])OCC[NH3+])OC(=O)CCCCCCC; synonyms 1-acyl-2-octanoyl-sn-phosphatidylethanolamine zwitterion; ChEBI 75263; reaction: Octanoyl-CoA + a 1-acyl-sn-glycero-3-phosphoethanolamine <=> CoA + 1-acyl-2-octanoyl-sn-glycero-3-phosphoethanolamine (rxn50723)
1-acyl-2-octadecanoyl-sn-glycero-3-phosphoethanolamine (cpd40571): formula C24H47NO8PR, charge 0; SMILES *C(=O)OC[C@H](COP(=O)([O-])OCC[NH3+])OC(=O)CCCCCCCCCCCCCCCCC; synonyms 1-acyl-2-octadecanoyl-sn-glycero-3-phosphoethanolamine zwitterion; 1-acyl-2-octadecanoyl-sn-phosphatidylethanolamine zwitterion; ChEBI 75264; reaction: strcoa + a 1-acyl-sn-glycero-3-phosphoethanolamine <=> CoA + 1-acyl-2-octadecanoyl-sn-glycero-3-phosphoethanolamine (rxn50722)
1-acyl-2-hexadecanoyl-sn-glycero-3-phosphoethanolamine (cpd40572): formula C22H43NO8PR, charge 0; SMILES *C(=O)OC[C@@H](COP(=O)([O-])OCC[NH3+])OC(=O)CCCCCCCCCCCCCCC; synonyms 1-acyl-2-hexadecanoyl-sn-glycero-3-phosphoethanolamine zwitterion; 1-acyl-2-hexadecanoyl-sn-phosphatidylethanolamine zwitterion; ChEBI 75265; reaction: Palmitoyl-CoA + a 1-acyl-sn-glycero-3-phosphoethanolamine <=> CoA + 1-acyl-2-hexadecanoyl-sn-glycero-3-phosphoethanolamine (rxn50721)
1-octadecanoyl-2-(5Z,8Z,11Z,14Z-eicosatetraenoyl)-sn-glycero-3-phospho-(1'-sn-glycerol) (cpd40573): formula C44H78O10P, charge -1; SMILES CCCCC/C=C\C/C=C\C/C=C\C/C=C\CCCC(=O)O[C@H](COC(=O)CCCCCCCCCCCCCCCCC)COP(=O)([O-])OC[C@@H](O)CO; InChIKey GGSONEYZZWVXFY-QPQYMHNXSA-M; synonyms (2S)-2,3-dihydroxypropyl (2R)-2-[(5Z,8Z,11Z,14Z)-icosa-5,8,11,14-tetraenoyloxy]-3-(octadecanoyloxy)propyl phosphate; 1-octadecanoyl-2-(5Z,8Z,11Z,14Z)-eicosatetraenoyl-sn-glycero-3-phospho-(1'-sn-glycerol)(1-); 1-octadecanoyl-2-(5Z,8Z,11Z,14Z)-icosatetraenoyl-sn-glycero-3-phospho-(1'-sn-glycerol)(1-); 1-stearoyl-2-arachidonoyl-sn-phosphatidylglycerol(1-); ChEBI 75266; reaction: Arachidonyl-CoA + 1-acyl-sn-glycero-3-phosphoglycerol (n-C18:0) <=> CoA + 1-octadecanoyl-2-(5Z,8Z,11Z,14Z-eicosatetraenoyl)-sn-glycero-3-phospho-(1'-sn-glycerol) (rxn50724)
1-acyl-2-hexadecanoyl-sn-glycero-3-phosphocholine (cpd40574): formula C25H49NO8PR, charge 0; SMILES *C(=O)OC[C@H](COP(=O)([O-])OCC[N+](C)(C)C)OC(=O)CCCCCCCCCCCCCCC; synonyms 1-acyl-2-palmitoyl-sn-glycero-3-phosphocholine; 1-acyl-2-palmitoyl-sn-phosphatidylcholine; ChEBI 75279; reaction: Palmitoyl-CoA + a 1-acyl-sn-glycero-3-phosphocholine <=> CoA + 1-acyl-2-hexadecanoyl-sn-glycero-3-phosphocholine (rxn50727)
1-acyl-2-hexadecanoyl-sn-glycero-3-phospho-(1'-sn-glycerol) (cpd40575): formula C23H43O10PR, charge -1; SMILES *C(=O)OC[C@H](COP(=O)([O-])OC[C@@H](O)CO)OC(=O)CCCCCCCCCCCCCCC; synonyms 1-acyl-2-hexadecanoyl-sn-glycero-3-phospho-(1'-sn-glycerol)(1-); 1-acyl-2-palmitoyl-sn-phosphatidylglycerol(1-); ChEBI 75280; reaction: Palmitoyl-CoA + 1-acyl-sn-glycero-3-phospho-(1'-sn-glycerol) <=> CoA + 1-acyl-2-hexadecanoyl-sn-glycero-3-phospho-(1'-sn-glycerol) (rxn50728)
1-O-octadecyl-2-hexadecanoyl-sn-glycero-3-phosphocholine (cpd40576): formula C42H86NO7P, charge 0; SMILES CCCCCCCCCCCCCCCCCCOC[C@H](COP(=O)([O-])OCC[N+](C)(C)C)OC(=O)CCCCCCCCCCCCCCC; InChIKey GTFLTTXDLGEBAI-VQJSHJPSSA-N; synonyms (2R)-2-(hexadecanoyloxy)-3-(octadecyloxy)propyl 2-(trimethylammonio)ethyl phosphate; 1-O-octadecyl-2-palmitoyl-sn-phosphatidylcholine; 1-octadecyl-2-hexadecanoyl-sn-glycero-3-phosphocholine; PC(O-18:0/16:0); ChEBI 75290; reaction: Palmitoyl-CoA + 1-O-octadecyl-sn-glycero-3-phosphocholine <=> CoA + 1-O-octadecyl-2-hexadecanoyl-sn-glycero-3-phosphocholine (rxn50731)
1-eicosanoyl-2-hexadecanoyl-sn-glycero-3-phosphocholine (cpd40577): formula C44H88NO8P, charge 0; SMILES CCCCCCCCCCCCCCCCCCCC(=O)OC[C@H](COP(=O)([O-])OCC[N+](C)(C)C)OC(=O)CCCCCCCCCCCCCCC; InChIKey JJSZXCSTFDBBBZ-HUESYALOSA-N; synonyms (2R)-2-(hexadecanoyloxy)-3-(icosanoyloxy)propyl 2-(trimethylammonio)ethyl phosphate; (2R)-2-(hexadecanoyloxy)-3-(icosanoyloxy)propyl 2-(trimethylazaniumyl)ethyl phosphate; 1-icosanoyl-2-hexadecanoyl-sn-glycero-3-phosphocholine; 1-icosanoyl-2-palmitoyl-sn-phosphatidylcholine; GPCho(20:0/16:0); PC(20:0/16:0); Phosphatidylcholine(20:0/16:0); ChEBI 75294; reaction: Palmitoyl-CoA + 1-eicosanoyl-sn-glycero-3-phosphocholine <=> CoA + 1-eicosanoyl-2-hexadecanoyl-sn-glycero-3-phosphocholine (rxn50732)
1-hexadecanoyl-2-decanoyl-sn-glycero-3-phosphocholine (cpd40578): formula C34H68NO8P, charge 0; SMILES CCCCCCCCCCCCCCCC(=O)OC[C@H](COP(=O)([O-])OCC[N+](C)(C)C)OC(=O)CCCCCCCCC; InChIKey WHXGUMQFAMJVSQ-JGCGQSQUSA-N; synonyms (2R)-2-(decanoyloxy)-3-(hexadecanoyloxy)propyl 2-(trimethylammonio)ethyl phosphate; 1-O-hexadecanoyl-2-O-decanoyl-sn-glycero-3-phosphocholine; 1-hexadecanoyl-2-decanoyl-sn-phosphatidylcholine; PC(16:0/10:0); Palm-C10PC; ChEBI 75300; reaction: 1-Palmitoylglycerophosphocholine + Decanoyl-CoA <=> CoA + 1-hexadecanoyl-2-decanoyl-sn-glycero-3-phosphocholine (rxn50735)
1-hexadecanoyl-2-hexanoyl-sn-glycero-3-phosphocholine (cpd40579): formula C30H60NO8P, charge 0; SMILES CCCCCCCCCCCCCCCC(=O)OC[C@H](COP(=O)([O-])OCC[N+](C)(C)C)OC(=O)CCCCC; InChIKey RBJYEKYJPBLOJX-MUUNZHRXSA-N; synonyms (2R)-3-(hexadecanoyloxy)-2-(hexanoyloxy)propyl 2-(trimethylammonio)ethyl phosphate; 1-O-hexadecanoyl-2-O-hexanoyl-sn-glycero-3-phosphocholine; 1-hexadecanoyl-2-hexanoyl-sn-phosphatidylcholine; 1-palmitoyl-2-caproyl-sn-glycero-3-phosphocholine; PC(16:0/6:0); Palm-C6PC; ChEBI 75301; reaction: 1-Palmitoylglycerophosphocholine + Hexanoyl-CoA <=> CoA + 1-hexadecanoyl-2-hexanoyl-sn-glycero-3-phosphocholine (rxn50733)
1-hexadecanoyl-2-octanoyl-sn-glycero-3-phosphocholine (cpd40580): formula C32H64NO8P, charge 0; SMILES CCCCCCCCCCCCCCCC(=O)OC[C@H](COP(=O)([O-])OCC[N+](C)(C)C)OC(=O)CCCCCCC; InChIKey BIKOKUIYZRORTR-SSEXGKCCSA-N; synonyms (2R)-3-(hexadecanoyloxy)-2-(octanoyloxy)propyl 2-(trimethylammonio)ethyl phosphate; 1-hexadecanoyl-2-octanoyl-sn-phosphatidylcholine; PC(16:0/8:0); ChEBI 75302; reaction: Octanoyl-CoA + 1-Palmitoylglycerophosphocholine <=> CoA + 1-hexadecanoyl-2-octanoyl-sn-glycero-3-phosphocholine (rxn50734)
(10R)-hydroxy-(8S,9S)-epoxy-(5Z,11Z,14Z)-eicosatrienoate (cpd40581): formula C20H31O4, charge -1; SMILES CCCCC/C=C\C/C=C\[C@H](O)[C@H]1O[C@H]1C/C=C\CCCC(=O)[O-]; InChIKey WWOUHSVXNYZFBQ-MCRRFWBCSA-M; synonyms (5Z)-7-{(2S,3R)-3-[(1S,2Z,5Z)-1-hydroxyundeca-2,5-dien-1-yl]oxiran-2-yl}hept-5-enoate; ChEBI 75327; reaction: 8(S)-HPETE => (10R)-hydroxy-(8S,9S)-epoxy-(5Z,11Z,14Z)-eicosatrienoate (rxn50741)
1-butyryl-2-(9Z)-octadecenoyl-sn-glycerol (cpd40583): formula C25H46O5, charge 0; SMILES CCCCCCCC/C=C\CCCCCCCC(=O)O[C@@H](CO)COC(=O)CCC; InChIKey KSOVALZHNUYBPU-DGVDTQEHSA-N; synonyms (2S)-1-(butanoyloxy)-3-hydroxypropan-2-yl (9Z)-octadec-9-enoate; DG (4:0/18:1(9Z)/0:0); ChEBI 75443; reaction: Butyryl-CoA + 2-mono-C18:1 <=> CoA + 1-butyryl-2-(9Z)-octadecenoyl-sn-glycerol (rxn50749)
1-(9Z-octadecenoyl)-2-octadecanoyl-sn-glycerol (cpd40584): formula C39H74O5, charge 0; SMILES CCCCCCCC/C=C\CCCCCCCC(=O)OC[C@H](CO)OC(=O)CCCCCCCCCCCCCCCCC; InChIKey QFAYEXQEVKDUJW-DGZCRLAFSA-N; synonyms (2S)-3-hydroxy-2-(octadecanoyloxy)propyl (9Z)-octadec-9-enoate; DG (18:1(9Z)/18:0/0:0); ChEBI 75448; reaction: H2O + 1-(9Z-octadecenoyl)-2-octadecanoyl-sn-glycerol => H+ + Oleate + 2-stearoylglycerol (rxn50826)
1-(9Z-octadecenoyl)-2-(5Z,8Z,11Z,14Z-eicosatetraenoyl)-sn-glycerol (cpd40585): formula C41H70O5, charge 0; SMILES CCCCC/C=C\C/C=C\C/C=C\C/C=C\CCCC(=O)O[C@@H](CO)COC(=O)CCCCCCC/C=C\CCCCCCCC; InChIKey LWXLWRXRJKMNLM-GOZUYJTOSA-N; synonyms (2S)-1-hydroxy-3-[(9Z)-octadec-9-enoyloxy]propan-2-yl (5Z,8Z,11Z,14Z)-icosa-5,8,11,14-tetraenoate; 1-(9Z)-octadecenoyl-2-(5Z,8Z,11Z,14Z)-icosatetraenoyl-sn-glycerol; DG (18:1(n-9)/20:4(n-6)/0:0); DG(18:1(9Z)/20:4(5Z,8Z,11Z,14Z)/0:0); ChEBI 75449; reaction: H2O + 1-(9Z-octadecenoyl)-2-(5Z,8Z,11Z,14Z-eicosatetraenoyl)-sn-glycerol => H+ + Oleate + 2-Arachidonoylglycerol (rxn50825)